Organism: Homo sapiens

Subunits:
Cystic fibrosis transmembrane conductance regulator (CFTR, UniProt P13569), EC 3.6.3.49. Involved in the transport of chloride ions. May regulate bicarbonate secretion and salvage in epithelial cells by regulating the SLC4A7 transporter. Can inhibit the chloride channel activity of ANO1. Plays a role in the chloride and bicarbonate homeostasis during sperm epididymal maturation and capacitation.
Ezrin (EZR, UniProt P15311). Probably involved in connections of major cytoskeletal structures to the plasma membrane. In epithelial cells, required for the formation of microvilli and membrane ruffles on the apical pole. Along with PLEKHG6, required for normal macropinocytosis.
Na(+)/H(+) exchange regulatory cofactor NHE-RF1 (SLC9A3R1, UniProt O14745). Scaffold protein that connects plasma membrane proteins with members of the ezrin/moesin/radixin family and thereby helps to link them to the actin cytoskeleton and to regulate their surface expression. Necessary for recycling of internalized ADRB2. Was first known to play a role in the regulation of the activity and subcellular location of SLC9A3. Necessary for cAMP-mediated phosphorylation and inhibition of SLC9A3. May enhance Wnt signaling. May participate in HTR4 targeting to microvilli. Interacts with MCC

Enzyme or complex: C-CFTR-NHERF(PDZ2 domain)-ezrin complex